IQCN (KIAA1683)
Signalling relations curated in SPIKE. Organism: Homo sapiens.

Upstream: ATM regulates (effect not stated) IQCN by phosphorylation [Matsuoka 2007, PMID 17525332]
Interacts with: CALM3 (Y2H) [PMID 16189514]; CALML3 (IP) [PMID 16189514]; TRIP6 (IP) [PMID 16189514, 16713569]; CALM1 (Y2H) [PMID 17145710]; PLSCR1 (IP) [PMID 16189514, 16713569]; CALM2 (IP) [PMID 16189514]